MNXR159995: O-antigen group O:4 polymerase yielding a very long O antigen chain length (100 repeat units)

Reaction: Periplasmic O antigen group O:XX polysaccharide with a very long chain length (100 repeat units) + 99 undecaprenyl diphosphate = 100 Periplasmic O antigen group O:XX repeat unit on undecaprenyl diphosphate carrier
Not balanced or not checked.

The same reaction in each source database:
- BiGG OA4PVL (O-antigen group O:4 polymerase yielding a very long O antigen chain length (100 repeat units)): 99 Undecaprenyl diphosphate + Periplasmic O antigen group O:XX polysaccharide with a very long chain length (100 repeat units) = 100 Periplasmic O antigen group O:XX repeat unit on undecaprenyl diphosphate carrier
